Pathway: GMP biosynthesis
Organism: Halalkalibacterium halodurans (strain ATCC BAA-125 / DSM 18197 / FERM 7344 / JCM 9153 / C-125) (Bacillus halodurans)

Class: Purine metabolism

Sub-pathway: GMP from XMP (L-Gln route)
Step 1 of 1: Putative GMP synthase [glutamine-hydrolyzing], gene guaA (BH0607), UniProt Q9KF78, EC 6.3.5.2
  XMP + L-glutamine + ATP + H2O = GMP + L-glutamate + AMP + diphosphate + 2 H(+) [RHEA:11680]
